Relations of Homo sapiens corticosterone in Recon X, through Pathway Commons
The pairs below are inferred automatically from reactions and complexes. Any citations are for those, not for the pair itself.

corticosterone is produced from 11-deoxycorticosterone [PMID 1741400, 2592361].